Mycinamicin V (cpd20108) in ModelSEED biochemistry

formula C37H62NO12, charge 1, mass 711.0; SMILES CC[C@H]1OC(=O)/C=C/[C@H](C)[C@@H](O[C@@H]2O[C@H](C)C[C@H]([NH+](C)C)[C@H]2O)[C@@H](C)C[C@@H](C)C(=O)/C=C/C=C/[C@]1(O)CO[C@@H]1O[C@H](C)[C@@H](O)[C@@H](OC)[C@H]1OC; InChIKey YZYNKVRRUWKKRX-JGPZLTFNSA-O

KEGG C18847; MetaCyc CPD-13824

Formed in:
- H2O [inside] + ATP [inside] + Mycinamicin V [inside] => ADP [inside] + Phosphate [inside] + H+ [inside] + Mycinamicin V [outside] (rxn18766, EC 3.6.3.44)
- NADPH + O2 + H+ + Mycinamicin IV => H2O + NADP + Mycinamicin V (rxn43347)
Consumed in:
- NADPH + O2 + H+ + Mycinamicin V => H2O + NADP + Mycinamicin II (rxn44210)